# biotin/methionine sulfoxide reductase
KEGG ortholog K08351
Symbol: bisC
EC: 1.-.-.-

[Reactions catalysed]
Biotin sulfoxide + NADPH + H+ <=> Biotin + NADP+ + H2O (R10127)

[Pathways]
Biotin metabolism (map00780)
Metabolic pathways (map01100)

[Functional classification]
KEGG Orthology (KO) > Brite Hierarchies > Protein families: signaling and cellular processes > Transporters
Transporters > Other transporters > Transmembrane electron carriers

[Genes in model organisms]
Escherichia coli K-12 MG1655: bisC
Mycobacterium tuberculosis H37Rv: bisC

[Cross-references]
COG: COG0243
TC: 5.A.3.4

[References]
Pierson DE and Campbell A. Cloning and nucleotide sequence of bisC, the structural gene for biotin sulfoxide reductase in Escherichia coli. J Bacteriol 172:2194-8 (1990) PMID:2180922
Ezraty B et al. Methionine sulfoxide reduction and assimilation in Escherichia coli: new role for the biotin sulfoxide reductase BisC. J Bacteriol 187:231-7 (2005) doi:10.1128/JB.187.1.231-237.2005
Nelson KJ and Rajagopalan KV. Studies on the interaction of NADPH with Rhodobacter sphaeroides biotin sulfoxide reductase. Biochemistry 43:11226-37 (2004) doi:10.1021/bi0490845
